MNXR169246: reaction in the MetaNetX namespace

Reaction: decanoate + (9Z-octadecenoyl)-glycerol = 1,2-didecanoylglycerol + H2O
Not balanced or not checked.
Compounds:
- decanoate (MNXM1043; chebi:27689), C10H19O2, charge -1, SMILES CCCCCCCCCC(=O)[O-]
- (9Z-octadecenoyl)-glycerol (MNXM62427; chebi:75937), C3H6O3*2, charge 0, SMILES [*]OCC(CO)O[*]
- 1,2-didecanoylglycerol (MNXM734030; chebi:11152), C23H44O5, charge 0, SMILES CCCCCCCCCC(=O)OCC(CO)OC(=O)CCCCCCCCC
- H2O (WATER; mnx:WATER), H2O, charge 0, SMILES [H]O[H]

The same reaction in each source database:
- Rhea 48596: 1,2-didecanoylglycerol + H2O = decanoylglycerol + decanoate + H(+)
